An enzyme

[Reaction]
2 glutathione + dehydroascorbate = glutathione disulfide + ascorbate

[Reactions in KEGG]
Dehydroascorbate + 2 Glutathione <=> Glutathione disulfide + Ascorbate (R01108)

[Substrates]
glutathione; dehydroascorbate

[Products]
glutathione disulfide; ascorbate

[Pathways]
Ascorbate and aldarate metabolism (map00053)
Glutathione metabolism (map00480)
Metabolic pathways (map01100)

This enzyme is glutathione dehydrogenase (ascorbate).
EC 1.8.5.1
Class: Oxidoreductases > Acting on a sulfur group of donors > With a quinone or similar compound as acceptor
Systematic name: glutathione:dehydroascorbate oxidoreductase
Also called: dehydroascorbic reductase; dehydroascorbic acid reductase; glutathione dehydroascorbate reductase; DHA reductase; dehydroascorbate reductase; GDOR; glutathione:dehydroascorbic acid oxidoreductase

[Orthologs]
glutathione dehydrogenase/transferase (GTO, K29001)
glutathione dehydrogenase/transferase (DHAR, K21888): Arabidopsis AT1G19550, DHAR1, DHAR2, DHAR3

[History]
EC 1.8.5.1 created 1961

[References]
Crook EM. The system dehydroascorbic acid-glutathione. Biochem J 35:226-36 (1941) PMID:16747320
